Data on one enzyme class from the literature (BRENDA) (part 1 of 2)

Rawson, R.; Zelenski, N.; Nijhawan, D.; Ye, J.; Sakai, J.; Hasan, M.; Chang, T.; Brown, M.; Goldstein, J. Complementation cloning of S2P, a gene encoding a putative metalloprotease required for intramembrane cleavage of SREBPs (1997), Mol. Cell, 1, 47-57.
Organisms: Cricetulus griseus, Homo sapiens
Cofactors: Zn (zinc metalloprotease) [Homo sapiens]
Source tissue: HeLa cell (cDNA library) [Homo sapiens]; ovary cell line (CHO-7 and M19 S2P deficient cell lines) [Cricetulus griseus]
Variants: M19 mutant cell line of CHO-K1 cells with no s2p activity [Cricetulus griseus]; mutants in any of the histidines for phenylalanine or glutamic acid for alanine of the consensus metal-binding site abolished activity [Homo sapiens]
Cloning: expressed in CHO cell line [Cricetulus griseus]; expressed in M19 cell line [Homo sapiens]

Zelenski, N.; Rawson, R.; Brown, M.; Goldstein, J. Membrane topology of S2P, a protein required for intramembranous cleavage of sterol regulatory element-binding proteins (1999), J. Biol. Chem., 274, 21973-21980.
Organisms: Homo sapiens
Natural substrates and products: SREBP NH2-522 fragment + H2O -> NH2-484 fragment + 38 aa fragment
Substrates and products: SREBP NH2-522 fragment + H2O -> NH2-484 fragment + 38 aa fragment (cleavage at site-2 between 484-485 aa of SREBP cannot occur without prior cleavage at site-1 and is dependent on 478DRSR sequence)
Source tissue: HeLa cell (cDNA library)
Variants: D467N (mutation of aspartate abolish activity suggesting that is the third residue that coordinates the zinc active site of S2P); N337Q (mutation at glycosylation site N337 does not abolish activity); N508Q (mutation does not abolish activity)
Cloning: expressed in M19 cell line
Application: synthesis (in absence of cholesterol, SREBP double cleavage leads to activation of transcription of genes encoding multiple enzymes of the cholesterol biosynthetic pathway)

Brown, M.; Ye, J.; Rawson, R.; Goldstein, J. Regulated intramembrane proteolysis: a control mechanism conserved from bacteria to humans (2000), Cell, 100, 391-398.
Organisms: Homo sapiens
Inhibitors (-): cholesterol (inhibits the first cleavage of SREBP and indirectly S2P cleavage)
Localisation: endoplasmic reticulum (transmembrane protein)
Source tissue: HeLa cell

Ye, J.; Davé, U.; Grishin, N.; Goldstein, J.; Brown, M. Asparagine-proline sequence within membrane-spanning segment of SREBP triggers intramembrane cleavage by site-2 protease (2000), Proc. Natl. Acad. Sci. USA, 97, 5123-5128.
Organisms: Homo sapiens
Substrates and products: SREBP asparagine-495 and proline-496 seem to be necessary for cleavage by S2P, and it is conserved in all known SREBPs, the movement of the NP sequence within the transmembrane domain does not eliminate cleavage, nor does it change the site of cleavage
Source tissue: HeLa cell

Kanehara, K.; Akiyama, Y.; Ito, K. Characterization of the yaeL gene product and its S2P-protease motifs in Escherichia coli (2001), Gene, 281, 71-79.
Organisms: Escherichia coli
Localisation: cytoplasmic membrane (transmembrane protein YaeL has the consensus metal-binding site)
Variants: D402N (abolished activity); E23Q (abolished activity); H22F (abolished activity); H26F (abolished activity)
Cloning: expressed in pKK10 and pKK11 plasmid

Kanehara, K.; Ito, K.; Akiyama, Y. YaeL (EcfE) activates the sigma(E) pathway of stress response through a site-2 cleavage of anti-sigma(E), RseA (2002), Genes Dev., 16, 2147-2155.
Organisms: Escherichia coli
Substrates and products: YaeL is required for the activation of sigma factor E in response to stress by site-2 cleavage of RseA that acts as an anti-sigma factor E
Cloning: expressed in pKK6

Lee, K.; Tirasophon, W.; Shen, X.; Michalak, M.; Prywes, R.; Okada, T.; Yoshida, H.; Mori, K.; Kaufman, R. IRE1-mediated unconventional mRNA splicing and S2P-mediated ATF6 cleavage merge to regulate XBP1 in signaling the unfolded protein response (2002), Genes Dev., 16, 452-466.
Organisms: Cricetulus griseus
Natural substrates and products: ATF6 + H2O -> ?
Substrates and products: ATF6 + H2O -> ? (cleavage in site-2 is required for induction of IRE1-alpha and ER-stress activated target genes)
Source tissue: ovary cell line (CHO-K1 wild type and M19 S2P deficient cell lines)

Dev, K.K.; Chatterjee, S.; Osinde, M.; Stauffer, D.; Morgan, H.; Kobialko, M.; Dengler, U.; Rueeger, H.; Martoglio, B.; Rovelli, G. Signal peptide peptidase dependent cleavage of type II transmembrane substrates releases intracellular and extracellular signals (2006), Eur. J. Pharmacol., 540, 10-17.
Organisms: Chlorocebus aethiops
Inhibitors (-): gamma-sectretase inhibitor LY411575 is not inhibitory for enzyme
Specific activity: validation of cellular assay for enzyme and S1P endopeptidase activity based on release of N-terminus of sterol regulatory element binding protein driving the expression of a luciferase reporter gene
Source tissue: COS-7 cell

Shen, J.; Prywes, R. Dependence of site-2 protease cleavage of ATF6 on prior site-1 protease digestion is determined by the size of the luminal domain of ATF6 (2004), J. Biol. Chem., 279, 43046-43051.
Organisms: Homo sapiens
Substrates and products: ATF-6 + H2O -> ? (endoplasmic reticulum membrane-anchored transcription factor, sequential processing by enzyme and S1P endopeptidase. Bulky ATF6 luminal domain blocks cleavage by enzyme, cleavage by S1P endopeptidase reduces the size of the luminal domain and prepares for hydrolysis by enzyme)
Localisation: Golgi apparatus (colocalization with S1P endopepetidase in cis/medial Golgi)

Chen, J.C.; Viollier, P.H.; Shapiro, L. A membrane metalloprotease participates in the sequential degradation of a Caulobacter polarity determinant (2005), Mol. Microbiol., 55, 1085-1103.
Organisms: Caulobacter vibrioides
Natural substrates and products: PodJS + H2O -> ? (truncated form of transmembrane protein PodJ which provides the spatial cues for biogenesis of several polar organelles. Enzyme cleaves within or near the transmembrane segment of PodJS releasing it into cytoplasm for complete proteolysis)
Localisation: enzyme is unifirmly distributed around the cell and present throughout the cell cycle

Robichon, C.; Dugail, I. De novo cholesterol synthesis at the crossroads of adaptive response to extracellular stress through SREBP (2007), Biochimie, 89, 260-264.
Organisms: Schizosaccharomyces pombe

Urban, S.; Shi, Y. Core principles of intramembrane proteolysis: comparison of rhomboid and site-2 family proteases (2008), Curr. Opin. Struct. Biol., 18, 432-441.
Organisms: Methanocaldococcus jannaschii
Metals and ions: Zn2+ (dependent)

Bartz, R.; Sun, L.P.; Bisel, B.; Wei, J.H.; Seemann, J. Spatial separation of Golgi and ER during mitosis protects SREBP from unregulated activation (2008), EMBO J., 27, 948-955.
Organisms: Rattus norvegicus
Substrates and products: SREBP NH2-522 fragment + H2O -> NH2-484 fragment + 38 aa fragment
Localisation: Golgi apparatus

Colgan, S.M.; Tang, D.; Werstuck, G.H.; Austin, R.C. Endoplasmic reticulum stress causes the activation of sterol regulatory element binding protein-2 (2007), Int. J. Biochem. Cell Biol., 39, 1843-1851.
Organisms: Homo sapiens
Substrates and products: SREBP NH2-522 fragment + H2O -> NH2-484 fragment + 38 aa fragment
Activators (+): A23187; homocysteine; thapsigargin (cells treated with thapsigargin exhibit proteolytic cleavage of SREBP-2); tunicamycin
Source tissue: HeLa cell

King-Lyons, N.D.; Smith, K.F.; Connell, T.D. Expression of hurP, a gene encoding a prospective site 2 protease, is essential for heme-dependent induction of bhuR in Bordetella bronchiseptica (2007), J. Bacteriol., 189, 6266-6275.
Organisms: Bordetella bronchiseptica, Bordetella bronchiseptica RB50, Escherichia coli, Vibrio cholerae serotype O1
Substrates and products: RseA protein + H2O -> ? [Escherichia coli]; TcpP protein + H2O -> ? [Vibrio cholerae serotype O1]

Makinoshima, H.; Glickman, M.S. Site-2 proteases in prokaryotes: regulated intramembrane proteolysis expands to microbial pathogenesis (2006), Microbes Infect., 8, 1882-1888.
Organisms: Bacillus subtilis, Caulobacter vibrioides, Enterococcus faecalis, Escherichia coli, Mycobacterium tuberculosis, Vibrio cholerae serotype O1
Substrates and products: cAD1 pheromone + H2O -> ? [Enterococcus faecalis]; PodJ protein + H2O -> ? [Caulobacter vibrioides]; pro-sigma K + H2O -> ? [Bacillus subtilis]; RseA protein + H2O -> ? [Escherichia coli]; RsiW protein + H2O -> ? [Bacillus subtilis]; SREBP NH2-522 fragment + H2O -> NH2-484 fragment + 38 aa fragment [Bacillus subtilis, Caulobacter vibrioides, Enterococcus faecalis, Mycobacterium tuberculosis, Vibrio cholerae serotype O1, Escherichia coli]; TcpP protein + H2O -> ? [Vibrio cholerae serotype O1]
Inhibitors (-): BofA protein [Bacillus subtilis, Caulobacter vibrioides, Enterococcus faecalis, Mycobacterium tuberculosis, Vibrio cholerae serotype O1]

Kinch, L.N.; Ginalski, K.; Grishin, N.V. Site-2 protease regulated intramembrane proteolysis: Sequence homologs suggest an ancient signaling cascade (2006), Protein Sci., 15, 84-93.
Organisms: Arabidopsis thaliana, Caenorhabditis elegans, Deinococcus radiodurans, Drosophila melanogaster, Escherichia coli, Giardia intestinalis, Halalkalibacterium halodurans, Halobacterium sp., Homo sapiens, Methanothermobacter thermautotrophicus, Mycobacterium leprae, Plasmodium falciparum, Pyrobaculum aerophilum, Synechocystis sp., Thermoplasma volcanium, Thermotoga maritima, Treponema pallidum
Substrates and products: ATF6 + H2O -> ? [Escherichia coli]; RseA protein + H2O -> ? [Escherichia coli]; SREBP NH2-522 fragment + H2O -> NH2-484 fragment + 38 aa fragment [Drosophila melanogaster, Homo sapiens, Methanothermobacter thermautotrophicus, Arabidopsis thaliana, Giardia intestinalis, Caenorhabditis elegans, Mycobacterium leprae, Plasmodium falciparum, Synechocystis sp., Thermotoga maritima, Deinococcus radiodurans, Treponema pallidum, Pyrobaculum aerophilum, Halalkalibacterium halodurans, Halobacterium sp., Thermoplasma volcanium]

Feng, L.; Yan, H.; Wu, Z.; Yan, N.; Wang, Z.; Jeffrey, P.D.; Shi, Y. Structure of a site-2 protease family intramembrane metalloprotease (2007), Science, 318, 1608-1612.
Organisms: Methanocaldococcus jannaschii
Substrates and products: SREBP NH2-522 fragment + H2O -> NH2-484 fragment + 38 aa fragment
Metals and ions: Zn2+ (dependent)
Inhibitors (-): 1,10-phenanthroline (1,10-phenanthroline specifically inhibits substrate cleavage in a concentration-dependent manner)
Variants: D148A (mutant exhibits markedly compromised protease activity); E55A (mutant exhibits markedly compromised protease activity); H54A (mutant exhibits markedly compromised protease activity); H54A/D148A (mutant exhibits markedly compromised protease activity); H58A (mutant exhibits markedly compromised protease activity)
Cloning: expressed in Escherichia coli

Chen, G.; Zhang, X. New insights into S2P signaling cascades: regulation, variation and conservation (2010), Protein Sci., 19, 2015-2030.
Organisms: Bacillus subtilis, Bordetella bronchiseptica, Caulobacter vibrioides, Cryptococcus neoformans, Enterococcus faecalis, Escherichia coli, Homo sapiens, Methanocaldococcus jannaschii, Mycobacterium tuberculosis, Pseudomonas aeruginosa, Streptococcus uberis
Natural substrates and products: ATF6 protein + H2O -> ? [Homo sapiens]; cAD1 protein + H2O -> ? [Enterococcus faecalis]; cCF10 protein + H2O -> ? [Enterococcus faecalis]; cPD1 protein + H2O -> ? [Enterococcus faecalis]; CREBH protein + H2O -> ? [Homo sapiens]; FtsL protein + H2O -> ? [Bacillus subtilis]; HurR protein + H2O -> ? [Bordetella bronchiseptica]; iAD1 protein + H2O -> ? [Enterococcus faecalis]; iCF10 protein + H2O -> ? [Enterococcus faecalis]; MtuA protein + H2O -> ? [Streptococcus uberis]; MucA protein + H2O -> ? [Pseudomonas aeruginosa]; OASIS protein + H2O -> ? [Homo sapiens]; PBP3 protein + H2O -> ? [Mycobacterium tuberculosis]; PodJ protein + H2O -> ? [Caulobacter vibrioides]; pro-deltaK protein + H2O -> deltaK protein + N-terminal fragment of 20 amino acids of pro-deltaK protein [Bacillus subtilis]; RseA protein + H2O -> ? [Escherichia coli]; RsiW protein + H2O -> ? [Bacillus subtilis]; Sre1 protein + H2O -> ? [Cryptococcus neoformans]; sterol regulatory element binding protein + H2O -> ? [Homo sapiens]
Metals and ions: Zn2+ (a zinc metalloprotease) [Bacillus subtilis, Escherichia coli, Homo sapiens, Pseudomonas aeruginosa, Bordetella bronchiseptica, Enterococcus faecalis, Mycobacterium tuberculosis, Caulobacter vibrioides, Cryptococcus neoformans, Streptococcus uberis, Methanocaldococcus jannaschii]
Inhibitors (-): SpoIVFB is held inactive by two other integral-membrane proteins, SpoIVFA and BofA [Bacillus subtilis]
Function: physiological function (HurP is essential for heme-dependent induction of bhuR and downstream genes) [Bordetella bronchiseptica]; physiological function (the enzyme is involved in activation of the crucial membrane-associated transcription factors deltaK during sporulation) [Bacillus subtilis]; physiological function (the enzyme is involved in the feedback regulation of sterol and fatty acid synthesis and uptake by controlling the activity of transcription factors, sterol regulatory element binding proteins. Through the S2P cascade, the cholesterol feedback pathway in humans is stringently regulated) [Homo sapiens]; physiological function (the enzyme is involved in the production of pheromone cAD1, cPD1, and cCF10, and inhibitor peptide iAD1 and iCF10.The enzyme processes the sex pheromone and inhibitor precursors as they pass through the cell membrane) [Enterococcus faecalis]
Localisation: cytoplasmic membrane [Escherichia coli, Mycobacterium tuberculosis, Caulobacter vibrioides, Cryptococcus neoformans, Streptococcus uberis]; Golgi apparatus [Bacillus subtilis, Homo sapiens, Enterococcus faecalis]; membrane [Pseudomonas aeruginosa, Bordetella bronchiseptica]; membrane (periplasmic) [Mycobacterium tuberculosis, Streptococcus uberis]

Saito, A.; Hizukuri, Y.; Matsuo, E.; Chiba, S.; Mori, H.; Nishimura, O.; Ito, K.; Akiyama, Y. Post-liberation cleavage of signal peptides is catalyzed by the site-2 protease (S2P) in bacteria (2011), Proc. Natl. Acad. Sci. USA, 108, 13740-13745.
Organisms: Bacillus subtilis, Escherichia coli
Natural substrates and products: beta-lactamase signal peptide + H2O -> ? (cleaves within the hydrophobic core at Pro12-Phe13. Cleavage of signal peptide requires a preceding processing of preproteins by Lep) [Escherichia coli]; LivK signal peptide + H2O -> ? [Bacillus subtilis]; MSIQHFRVALIPFFAAFCLPVFA + H2O -> MSIQHFRVALIP + FFAAFCLPVFA [Escherichia coli]; RseA protein + H2O -> ? [Escherichia coli]
Metals and ions: Zn2+ (a zinc metalloprotease) [Bacillus subtilis, Escherichia coli]
Function: physiological function (RasP is involved in transmembrane stress signal transduction) [Bacillus subtilis]; physiological function (RseP introduces a cleavage into signal peptides after their signal peptidase-mediated liberation from preproteins. The enzyme is involved in degradation of remnant signal peptides left in the bacterial cytoplasmic membrane) [Escherichia coli]
Localisation: cytoplasmic membrane [Bacillus subtilis, Escherichia coli]
Variants: H22F (active site mutant) [Bacillus subtilis, Escherichia coli]
Subunits: x * 45000, SDS-PAGE [Escherichia coli]
Molecular weight: 45000 Da (x * 45000, SDS-PAGE) [Escherichia coli]

Guan, M.; Fousek, K.; Chow, W.A. Nelfinavir inhibits regulated intramembrane proteolysis of sterol regulatory element binding protein-1 and activating transcription factor 6 in castration-resistant prostate cancer (2012), FEBS J., 279, 2399-2411.
Organisms: Homo sapiens
Substrates and products: CED-9 + H2O -> ? (artificial protein substrate, Caenorhabditis elegans protein 9, homolog to human Bcl-2)
Inhibitors (-): 7,8-dimethoxy-1,2,3,11a-tetrahydro-5H,11H-pyrrolo[2,1-c][1,4]benzothiazepine-5,11-dione (analog of nelfinavir, inhibits cleavage of artificial protein substrate CED-9 in an in vitro proteolysis assay. Inhibits castration-resistant prostate cancer proliferation by blocking regulated intramembrane proteolysis through suppression of site-2 protease cleavage activity); nelfinavir (nelfinavir and its analogs inhibit cleavage of artificial protein substrate CED-9 in an in vitro proteolysis assay. Nelfinavir and its analogs inhibit castration-resistant prostate cancer proliferation by blocking regulated intramembrane proteolysis through suppression of site-2 protease cleavage activity)
Source tissue: DU-145 cell; PC-3 cell
Application: medicine (nelfinavir and its analogs inhibit castration-resistant prostate cancer proliferation by blocking regulated intramembrane proteolysis through suppression of site-2 protease cleavage activity. This leads to accumulation of precursors of sterol regulatory element-binding protein SREBP-1 and activating transcription factor ATF6, and development of insufficient reserves of their transcriptionally-active forms)

Lei, H.; Chen, G.; Wang, Y.; Ding, Q.; Wei, D. Sll0528, a site-2-protease, is critically involved in cold, salt and hyperosmotic stress acclimation of Cyanobacterium Synechocystis sp. PCC 6803 (2014), Int. J. Mol. Sci., 15, 22678-22693.
Organisms: Synechocystis sp.
Substrates and products: beta-casein + H2O -> ?
Function: physiological function (knock-out of sll0528 gene increases Synechocystis sp. PCC 6803 sensitivity to salt, cold and hyperosmotic stress, as revealed by retarded growth, reduced pigments and disrupted photosystems)
Expression: up-regulated (induction of sll0528 gene expression is observed under salt, cold and hyperosmotic stress. The gene is induced to a much smaller extent by high light and mixotrophic growth with glucose)

Zhang, X.; Chen, G.; Qin, C.; Wang, Y.; Wei, D. Slr0643, an S2P homologue, is essential for acid acclimation in the cyanobacterium Synechocystis sp. PCC 6803 (2012), Microbiology, 158, 2765-2780.
Organisms: Synechocystis sp.
Function: physiological function (gene product is essential for growth. A partially segregated mutant displays defective acid acclimation to pH 6.5. Early acid acclimation to pH 6.5 in the wild-type strain includes upregulation of sigH, hik16 and hik35 and downregulation of pcrR and sigG, as well as downregulation of porins and upregulation of inorganic carbon and nitrogen transporters. The inability of the mutant strain to survive at pH 6.5 is related to defective photosynthesis and excess expression of NADH dehydrogenase, together with excessive upregulation of carbon transporter and repression of nitrogen transporter and metabolism genes. Slr0643 disruption and expression of the sigH operon are closely related)
Expression: up-regulated (wild-type displays transient induction after transfer from pH 7.5 to 6.5)

Zhou, S.; Sun, L.; Valdes, A.; Engström, P.; Song, Z.; Lu, S.; Liu, J. Membrane-associated transcription factor peptidase, site-2 protease, antagonizes ABA signaling in Arabidopsis (2015), New Phytol., 208, 188-197.
Organisms: Arabidopsis thaliana
Function: physiological function (loss-of-function mutant confers high sensitivity to abscisic acid during seed germination. Site-2 protease desensitizes abscisic acid signaling during seed germination through regulating the activation of the membrane-associated transcription factor bZIP17 and therefore controlling the expression level of genes encoding negative regulators of abscisic acid signaling)

Gu, Y.; Lee, W.; Shen, J. Site-2 protease responds to oxidative stress and regulates oxidative injury in mammalian cells (2014), Sci. Rep., 4, 6268.
Organisms: Cricetulus griseus
Function: physiological function (cells defective in the site-2 protease gene have remarkably higher level of superoxide and elevated rates of cell death than wild-type CHO cells. Lack of the site-2 proease gene leads to cells more vulnerable to oxidative stress. Compared with wild-type CHO cells, mutant cells have higher nicotinamide adenine dinucleotide phosphate oxidase activity and lower paraoxonase-2 expression)
Expression: up-regulated (oxidative stress significantly up-regulates site-2 protease expression in CHO cells)
Source tissue: CHO cell

Schacherl, M.; Gompert, M.; Pardon, E.; Lamkemeyer, T.; Steyaert, J.; Baumann, U. Crystallographic and biochemical characterization of the dimeric architecture of site-2 protease (2017), Biochim. Biophys. Acta Biomembr., 1859, 1859-1871 .
Organisms: Archaeoglobus fulgidus
Metals and ions: Zn2+ (contains zinc)
Localisation: membrane
Subunits: homodimer (x-ray crystallography)
Crystal structure: regulatory CBS domain pair of the enzyme in the apo and nucleotide-bound form, sitting drop vapor diffusion method, using 0.1 M Bis-Tris pH 6.5, 0.2 M (NH4)2SO4, 20% (w/v) PEG 3350
Cloning: expressed in Escherichia coli C43 (DE3) cells for full-length protein and BL21 (DE3) pLysS (DE3) for the CBS domain
Purification: Ni-NTA column chromatography, Strep-Tactin column chromatography, and Superdex S200 gel filtration

Sun, L.; Li, X.; Shi, Y. Structural biology of intramembrane proteases Mechanistic insights from rhomboid and S2P to gamma-secretase (2016), Curr. Opin. Struct. Biol., 37, 97-107 .
Organisms: Methanocaldococcus jannaschii
Natural substrates and products: ATF6 protein + H2O -> ?; SREBP-1 + H2O -> ?; SREBP-2 + H2O -> ?
Substrates and products: in most cases, substrate cleavage by the enzyme requires a preceding truncation of the same substrate by another aqueous protease
Metals and ions: Zn2+ (contains zinc)
Localisation: membrane

Yu, Z.; Luo, X.; Wang, C.; Ye, J.; Liu, S.; Xie, L.; Wang, F.; Bao, J. Baicalin promoted site-2 protease and not site-1 protease in endoplasmic reticulum stress-induced apoptosis of human hepatocellular carcinoma cells (2016), FEBS Open Bio, 6, 1093-1101 .
Organisms: Homo sapiens
Natural substrates and products: ATF6 protein + H2O -> ?
Function: physiological function (the enzyme is the molecular target for baicalin in inducing endoplasmic reticulum stress-mediated hepatocellular carcinoma cell apoptosis)
Source tissue: Hep-G2 cell; hepatocellular carcinoma cell; SMMC-7721 cell

Chen, G.; Li, S.; Liu, X.; Lin, S.; Ding, Q. Exploration of the involvement of the S2P protease Slr1821 of Synechocystis sp. PCC6803 in heat stress response (2017), Mod. Food Sci. Technol., 33, 20-27 .
Organisms: Synechocystis sp. PCC 6803
Function: malfunction (after heat treatment at 44°C, the enzyme knockout mutant cannot grow at all, whereas the wild type recovers from thermal damage quickly); physiological function (the enzyme plays an important role in heat acclimation)

Liu, X.; Chen, G.; Lin, S.; Xu, B. Importance of the S2P protease Sll0528 of Synechocystis sp. PCC6803 to ammonium stress tolerance (2018), Mod. Food Sci. Technol., 34, 29-37.
Organisms: Synechocystis sp. PCC 6803
Function: malfunction (an enzyme knockout mutant is more sensitive to 120 mM ammonium chloride than the wild type); physiological function (the enzyme plays an important role in the acclimation to ammonium stress in Synechocystis sp. PCC6803)

Ho, T.D.; Nauta, K.M.; Mueh, U.; Ellermeier, C.D. Activation of the extracytoplasmic function sigma factor sigmaP by beta-lactams in Bacillus thuringiensis requires the site-2 protease RasP (2019), mSphere, 4, e00511-19 .
Organisms: Bacillus thuringiensis, Bacillus thuringiensis AW43
Natural substrates and products: anti-sigma factor RsiV + H2O -> ? [Bacillus thuringiensis, Bacillus thuringiensis AW43]; N-terminus of anti-sigma factor RsiP + H2O -> ? [Bacillus thuringiensis, Bacillus thuringiensis AW43]
Function: metabolism (activation of the extracytoplasmic function sigma factor sigmaP by beta-lactams in Bacillus thuringiensis requires the site-2 protease RasP) [Bacillus thuringiensis]; physiological function (the enzyme is required for resistance to beta-lactams) [Bacillus thuringiensis]
Localisation: membrane (intramembrane protease) [Bacillus thuringiensis]

BRENDA reference 755040
Organisms: Arabidopsis thaliana
Natural substrates and products: membrane-bound inactive transcription factor fragment bZIP28X1 + H2O -> ? (transcription factor bZIP28 is cleaved within the transmembrane domain, and the N-terminal portion containing the bZIP domain is released from the membrane to translocate into the nucleus, where it activates the ER stress-responsive genes); membrane-bound inactive transcription factor fragment bZIP28X2 + H2O -> ? (transcription factor bZIP28 is cleaved within the transmembrane domain, and the N-terminal portion containing the bZIP domain is released from the membrane to translocate into the nucleus, where it activates the ER stress-responsive genes)

Koussis, K.; Goulielmaki, E.; Chalari, A.; Withers-Martinez, C.; Siden-Kiamos, I.; Matuschewski, K.; Loukeris, T.G. Targeted deletion of a Plasmodium site-2 protease impairs life cycle progression in the mammalian host (2017), PLoS ONE, 12, e0170260 .
Organisms: Plasmodium berghei
Function: malfunction (enzyme gene ablation is compatible with parasite replication and stage conversion but results in reduced parasite development in late liver stages and in the asexual intra-erythrocytic cycle)
Localisation: membrane
Source tissue: sporozoite
Subunits: x * 35000, triple HA epitope-tagged enzyme, SDS-PAGE; x * 45000, triple HA epitope-tagged enzyme, calculated from amino acid sequence

Guan, M.; Su, L.; Yuan, Y.C.; Li, H.; Chow, W.A. Nelfinavir and nelfinavir analogs block site-2 protease cleavage to inhibit castration-resistant prostate cancer (2015), Sci. Rep., 5, 9698 .
Organisms: Homo sapiens, Methanocaldococcus jannaschii
Substrates and products: ATF6 protein + H2O -> ? [Homo sapiens, Methanocaldococcus jannaschii]; CED-9 protein + H2O -> ? [Homo sapiens, Methanocaldococcus jannaschii]; CREBH + H2O -> ? [Homo sapiens, Methanocaldococcus jannaschii]; SREBP-1 + H2O -> ? [Homo sapiens, Methanocaldococcus jannaschii]
Inhibitors (-): (2E)-N-(2-[[3-(3-methyl-4-oxo-1-phenyl-1,3,8-triazaspiro[4.5]dec-8-yl)propyl]sulfanyl]phenyl)-3-phenylprop-2-enamide [Homo sapiens, Methanocaldococcus jannaschii]; 1,10-phenanthroline [Homo sapiens, Methanocaldococcus jannaschii]; 1-[(benzoylamino)methyl]-1-[3-(benzylsulfanyl)-1-methoxy-1-oxopropan-2-yl]-4-[(benzylsulfanyl)methyl]-2,5-dioxoimidazolidin-1-ium [Homo sapiens, Methanocaldococcus jannaschii]; 3-(butan-2-yl)-8-[3-[(4-fluorophenyl)sulfanyl]propyl]-1-phenyl-1,3,8-triazaspiro[4.5]decan-4-one [Homo sapiens, Methanocaldococcus jannaschii]; 7,8-dimethoxy-1,2,3,11a-tetrahydro-5H,11H-pyrrolo[2,1-c][1,4]benzothiazepine-5,11-dione [Homo sapiens, Methanocaldococcus jannaschii]; methyl 4-[[4-(1,3-dioxo-1,3-dihydro-2H-isoindol-2-yl)-3-oxobutyl]sulfanyl]benzoate [Homo sapiens, Methanocaldococcus jannaschii]; nelfinavir (nelfinavir is a more potent inhibitor of CED-9 protein cleavage than 1,10-phenanthroline) [Homo sapiens, Methanocaldococcus jannaschii]
Source tissue: DU-145 cell [Homo sapiens]; PC-3 cell [Homo sapiens]

Enzyme: EC 3.4.24.85: S2P endopeptidase.
Rawson 1997, Protein: MBTPS2 (O54862) (Chinese hamster, s2p cloned) [Cricetulus griseus]; MBTPS2 (O43462) (s2p cloned) [Homo sapiens]
Zelenski 1999, Protein: MBTPS2 (O43462) (s2p cloned)
Brown 2000, Protein: MBTPS2 (O43462) (s2p cloned)
Ye 2000, Protein: MBTPS2 (O43462) (s2p cloned)
Kanehara 2001, Protein: rseP (P0AEH1) (yaeL cloned)
Kanehara 2002, Protein: rseP (P0AEH1) (yaeL cloned)
Shen 2004, Protein: recombinant enzyme
Chen 2005, Names used: MmpA
Robichon 2007, Names used: Sre2; SREBP-2 proteinase; sterol regulatory element binding protein
Urban 2008, Protein: MJ0392 (Q57837)
Urban 2008, Names used: S2P; site-2 protease
Bartz 2008, Names used: S2P; site-2 protease; SREBP-2 proteinase
Colgan 2007, Names used: site-2 protease; SREBP-2 proteinase; sterol regulatory element binding protein-2 proteinase
King-Lyons 2007, Names used: HurP [Bordetella bronchiseptica]; RseP [Escherichia coli]; S2P [Escherichia coli, Bordetella bronchiseptica, Vibrio cholerae serotype O1]; site-2 protease [Escherichia coli, Bordetella bronchiseptica, Vibrio cholerae serotype O1]; SREBP-2 proteinase [Escherichia coli, Bordetella bronchiseptica, Vibrio cholerae serotype O1]; YaeL [Vibrio cholerae serotype O1]
Makinoshima 2006, Names used: Eep [Enterococcus faecalis]; MmpA [Caulobacter vibrioides]; RseP [Escherichia coli]; Rv2869c [Mycobacterium tuberculosis]; S2P [Bacillus subtilis, Caulobacter vibrioides, Enterococcus faecalis, Mycobacterium tuberculosis, Vibrio cholerae serotype O1, Escherichia coli]; site-2 protease [Bacillus subtilis, Caulobacter vibrioides, Enterococcus faecalis, Mycobacterium tuberculosis, Vibrio cholerae serotype O1, Escherichia coli]; SPOIVFB [Bacillus subtilis]; YaeL [Vibrio cholerae serotype O1, Escherichia coli]; YluC [Bacillus subtilis]
Kinch 2006, Names used: S2P [Drosophila melanogaster, Escherichia coli, Homo sapiens, Methanothermobacter thermautotrophicus, Arabidopsis thaliana, Giardia intestinalis, Caenorhabditis elegans, Mycobacterium leprae, Plasmodium falciparum, Synechocystis sp., Thermotoga maritima, Deinococcus radiodurans, Treponema pallidum, Pyrobaculum aerophilum, Halalkalibacterium halodurans, Halobacterium sp., Thermoplasma volcanium]; site-2 protease [Drosophila melanogaster, Escherichia coli, Homo sapiens, Methanothermobacter thermautotrophicus, Arabidopsis thaliana, Giardia intestinalis, Caenorhabditis elegans, Mycobacterium leprae, Plasmodium falciparum, Synechocystis sp., Thermotoga maritima, Deinococcus radiodurans, Treponema pallidum, Pyrobaculum aerophilum, Halalkalibacterium halodurans, Halobacterium sp., Thermoplasma volcanium]
Feng 2007, Names used: S2P; site-2 protease
Chen 2010, Names used: EcfE [Escherichia coli]; Eep [Enterococcus faecalis, Streptococcus uberis]; HurP [Bordetella bronchiseptica]; MmpA [Caulobacter vibrioides]; MucP [Pseudomonas aeruginosa]; RasP [Bacillus subtilis]; RseP [Escherichia coli]; Rv2869c [Mycobacterium tuberculosis]; S2P [Bacillus subtilis, Escherichia coli, Homo sapiens, Pseudomonas aeruginosa, Bordetella bronchiseptica, Enterococcus faecalis, Mycobacterium tuberculosis, Caulobacter vibrioides, Cryptococcus neoformans, Streptococcus uberis, Methanocaldococcus jannaschii]; site-2 protease [Bacillus subtilis, Escherichia coli, Homo sapiens, Pseudomonas aeruginosa, Bordetella bronchiseptica, Enterococcus faecalis, Mycobacterium tuberculosis, Caulobacter vibrioides, Cryptococcus neoformans, Streptococcus uberis, Methanocaldococcus jannaschii]; SPOIVFB [Bacillus subtilis]; Stp1 [Cryptococcus neoformans]; YaeL [Escherichia coli]; YluC [Bacillus subtilis]
Saito 2011, Names used: I-CLiP [Bacillus subtilis]; intramembrane-cleaving protease [Bacillus subtilis, Escherichia coli]; RasP [Bacillus subtilis]; RseP [Escherichia coli]; S2P [Bacillus subtilis, Escherichia coli]; site-2 protease [Bacillus subtilis, Escherichia coli]
Lei 2014, Protein: sll0528 (Q55518)
Lei 2014, Names used: sll0528
Zhang 2012, Protein: slr0643 (Q55722)
Zhang 2012, Names used: Slr0643
Zhou 2015, Protein: S2P (F4JUU5)
Schacherl 2017, Protein: AF_0332 (O29915)
Schacherl 2017, Names used: MEROPS:M50; S2P; site-2 protease
Sun 2016, Protein: MJ0392 (Q57837)
Sun 2016, Names used: S2P; site-2 metalloprotease
Yu 2016, Names used: S2P; site-2 protease
Chen 2017, Protein: slr1821 (P73714)
Chen 2017, Names used: S2P protease; Slr1821 (locus name)
Liu 2018, Protein: sll0528 (Q55518)
Liu 2018, Names used: S2P protease; site-2-protease; sll0528
Ho 2019, Names used: RasP [Bacillus thuringiensis]; site-2 protease [Bacillus thuringiensis]
BRENDA reference 755040, Protein: ecotype Col-0
BRENDA reference 755040, Names used: S2P; site-2 protease
Koussis 2017, Protein: line 507
Koussis 2017, Names used: S2P; site-2 protease
Guan 2015, Protein: MJ0392 (Q57837) [Methanocaldococcus jannaschii]
Guan 2015, Names used: S2P [Homo sapiens, Methanocaldococcus jannaschii]; site-2 protease [Homo sapiens, Methanocaldococcus jannaschii]